MED17 (mediator complex subunit 17)
Signalling relations curated in SPIKE. Organism: Homo sapiens.

Upstream: ATR regulates (effect not stated) MED17 by phosphorylation. QIN [Mu 2007, PMID 17478428]
Upstream: ATM regulates (effect not stated) MED17 by phosphorylation [Matsuoka 2007, PMID 17525332]
Interacts with: CDK19 (Y2H) [PMID 17145710]; MED22 (Y2H) [PMID 12584197, 17145710]; MED26 (Y2H) [PMID 17145710]; TP53 (IP) [PMID 16713569]; THRA (Y2H) [PMID 17145710]; ESR2 [PMID 11867769]; MED14 (Y2H) [PMID 17145710]; HNF4A [PMID 12101254]; MED19 (Y2H) [PMID 17145710]; MED10 (Y2H) [PMID 17145710]; MED9 (Y2H) [PMID 17145710]; MED29 (Y2H) [PMID 17145710]